Organism: Salmonella enteritidis PT4 (strain P125109)

Sub-pathway: UMP from uracil
Step 1 of 1: Uracil phosphoribosyltransferase, gene upp (SEN2479), UniProt B5R560, EC 2.4.2.9
  UMP + diphosphate = 5-phospho-alpha-D-ribose 1-diphosphate + uracil [RHEA:13017]
  Cofactors: Mg(2+)
  Regulation: Allosterically activated by GTP.
  Function: Catalyzes the conversion of uracil and 5-phospho-alpha-D-ribose 1-diphosphate (PRPP) to UMP and diphosphate.
  Evidence for the pathway: by sequence model

Sub-pathway: UMP from uridine
Step 1 of 1: Uridine kinase, gene udk (SEN2118), UniProt B5R0B5, EC 2.7.1.48
  uridine + ATP = UMP + ADP + H(+) [RHEA:16825]
  cytidine + ATP = CMP + ADP + H(+) [RHEA:24674]
  Location: Cytoplasm
  Evidence for the pathway: by sequence model

Pathway: UMP biosynthesis via salvage pathway (pyrimidine metabolism) in Salmonella enteritidis PT4 (strain P125109).
